Relations of Homo sapiens MOAP1 in Comparative Toxicogenomics Database, through Pathway Commons
Pathway Commons computed the links between genes from records about chemicals. Many just mean that two genes share a chemical or a treatment in the cited papers.

MOAP1 is affected by (-)-epigallocatechin 3-gallate [PMID 16084531, 22079256]; 17beta-estradiol [PMID 23373633, 30077407]; 2,3,7,8-tetrachlorodibenzodioxine [PMID 20106945, 21632981]; CGP 52608 [PMID 28238834]; Enterolactone [PMID 19167446]; N(alpha)-methyl-L-tryptophan [PMID 31054353]; N-acetyl-L-cysteine [PMID 16084531]; beauvericin [PMID 29203277]; cobalt dichloride [PMID 19376846]; coumestrol [PMID 19167446]; cyclosporin A [PMID 25562108]; doxorubicin [PMID 29803840]; lead(0) [PMID 28903495]; nickel dichloride [PMID 17312168]; paracetamol [PMID 17093179]; perfluorohexanesulfonic acid [PMID 25812627]; perfluorononanoic acid [PMID 25812627]; potassium chromate [PMID 22079256]; resorcinol [PMID 22623647]; testosterone [PMID 33359661]; urethane [PMID 28818685]; valproic acid [PMID 25979313, 29154799].
MOAP1 is in a complex with RORA.